SynGO synapse annotation of Capn1
Organism: Rattus norvegicus
Type: Gene Ontology causal activity model
Rationale: Figure 1: the antibody recognized only one polypeptide specific for calpain 1 on SDS-PAGE from rat brain. No signal was found for calpain 2 Figure 2: the antibody was effective in blocking the activity of brain calpain 1, but was about ten-fold less potent to inhibit brain calpain 2 activity. Figure 7: immunoEM for calpain 1 in rat brains showed localization to postsynaptic densities and spines. "Fewer immunoreactive axons were observed within the gray matter, and the staining of presynaptic terminals was relatively rare (see Fig. 6C). Where present, reaction product was deposited within the spaces between the synaptic vesicles" Furthermore, calpain 1 was observed in dendrites (Fig. 6), axons (Fig. 5), cell bodies (Fig. 4), mitochondria (Fig. 4, 5B), glia (Fig. 3).. Experimental description: M&M: "Adult male Sprague-Dawley rats (n=20) were used"

Annotated activities:
1. activity of Capn1 [electron microscopy, immunodetection assay: PMID 2843999]
   occurs in: presynapse [PMID 2843999]

Gene products: Capn1